C86-cis-keto-mycolate-pks13 (cpd22500) in ModelSEED biochemistry

formula C86H167O3R, charge 0; SMILES *C(=O)C(CCCCCCCCCCCCCCCCCCCCCCCCCC)[C@H](O)CCCCCCCCCCCCCCCCCC1CC1CCCCCCCCCCCCCCCCC(=O)C(C)CCCCCCCCCCCCCCCCCC

Synonyms: a C86-cis-keto-mycolate-[pks13]

MetaCyc C86-cis-keto-mycolate-pks13

Formed in:
- 2 H+ + 3-oxo-C86-cis-keto-mycolate-pks13 <=> C86-cis-keto-mycolate-pks13 (rxn26568, EC 1.-.-.-)
Consumed in:
- C86-cis-keto-mycolate-pks13 + D-mannopyranosyl-1-phosphoheptaprenol <=> 6-O-cis-keto-mycolyl-beta-D-mannopyranosyl-1-phosphoheptaprenol + Polyketide-ACP-Proteins (rxn26611)
- Acceptor + C86-cis-keto-mycolate-pks13 <=> Donor-H2 (rxn41735)
- C86-cis-keto-mycolate-pks13 + D-mannopyranosyl-1-phosphoheptaprenol <=> H+ + RH + 6-O-cis-keto-mycolyl-beta-D-mannopyranosyl-1-phosphoheptaprenol (rxn48382)